UBA7 (ubiquitin-like modifier activating enzyme 7)
Signalling relations curated in SPIKE. Organism: Homo sapiens.

Interacts with: ISG15 (IP) [PMID 16189514]